Hnrnpr (MGI:MGI:1891692)
Organism: Mus musculus
Type: Gene Ontology causal activity model

Other statements:
- Hnrnpr (located in nucleus) [PMID 10734137]